Organism: Aspergillus nidulans (strain FGSC A4 / ATCC 38163 / CBS 112.46 / NRRL 194 / M139) (Emericella nidulans)

Member: Highly reducing polyketide synthase alnA, gene alnA, UniProt C8VJR7, EC 2.3.1.-
  Function: Highly reducing polyketide synthase; part of the gene cluster that mediates the biosynthesis of asperlin, a polyketide showing anti-inflammatory, antitumor and antibiotic activities (PubMed:30339758). The first step of the asperlin biosynthesis is the production of the intermediate 2,4,6-octatrienoic acid by the highly reducing polyketide synthase alnA with cleavage of the PKS product by the esterase alnB (PubMed:30339758). 2,4,6-octatrienoic acid is further converted to asperlin via several steps involving the remaining enzymes from the cluster (PubMed:30339758).
  Evidence for the pathway: experimental (PMID:30339758)
Member: Esterase alnB, gene alnB, UniProt C8VJR6, EC 3.1.2.-
  Function: Esterase; part of the gene cluster that mediates the biosynthesis of asperlin, a polyketide showing anti-inflammatory, antitumor and antibiotic activities (PubMed:30339758). The first step of the asperlin biosynthesis is the production of the intermediate 2,4,6-octatrienoic acid by the highly reducing polyketide synthase alnA with cleavage of the PKS product by the esterase alnB (PubMed:30339758). 2,4,6-octatrienoic acid is further converted to asperlin via several steps involving the remaining enzymes from the cluster (PubMed:30339758).
  Evidence for the pathway: experimental (PMID:30339758)
Member: NADH-cytochrome b5 reductase-like protein alnC, gene alnC, UniProt C8VJR5, EC 1.6.2.-
  Cofactors: FAD, FMN
  Location: Membrane; Multi-pass membrane protein
  Function: NADH-cytochrome b5 reductase-like protein; part of the gene cluster that mediates the biosynthesis of asperlin, a polyketide showing anti-inflammatory, antitumor and antibiotic activities (PubMed:30339758). The first step of the asperlin biosynthesis is the production of the intermediate 2,4,6-octatrienoic acid by the highly reducing polyketide synthase alnA with cleavage of the PKS product by the esterase alnB (PubMed:30339758). 2,4,6-octatrienoic acid is further converted to asperlin via several steps involving the remaining enzymes from the cluster (PubMed:30339758).
  Evidence for the pathway: experimental (PMID:30339758)
Member: Cytochrome P450 monooxygenase alnD, gene alnD, UniProt A0A1U8QFC3, EC 1.-.-.-
  Cofactors: heme
  Location: Membrane; Single-pass membrane protein
  Function: Cytochrome P450 monooxygenase; part of the gene cluster that mediates the biosynthesis of asperlin, a polyketide showing anti-inflammatory, antitumor and antibiotic activities (PubMed:30339758). The first step of the asperlin biosynthesis is the production of the intermediate 2,4,6-octatrienoic acid by the highly reducing polyketide synthase alnA with cleavage of the PKS product by the esterase alnB (PubMed:30339758). 2,4,6-octatrienoic acid is further converted to asperlin via several steps involving the remaining enzymes from the cluster (PubMed:30339758).
  Evidence for the pathway: experimental (PMID:30339758)
Member: Acetyltransferase sirH, gene alnF, UniProt A0A1U8QYW8, EC 2.3.1.-
  Location: Membrane; Multi-pass membrane protein
  Function: Acetyltransferase; part of the gene cluster that mediates the biosynthesis of asperlin, a polyketide showing anti-inflammatory, antitumor and antibiotic activities (PubMed:30339758). The first step of the asperlin biosynthesis is the production of the intermediate 2,4,6-octatrienoic acid by the highly reducing polyketide synthase alnA with cleavage of the PKS product by the esterase alnB (PubMed:30339758). 2,4,6-octatrienoic acid is further converted to asperlin via several steps involving the remaining enzymes from the cluster (PubMed:30339758).
  Evidence for the pathway: experimental (PMID:30339758)
Member: Terpene cyclase alnG, gene alnG, UniProt P0CU77, EC 5.4.99.-
  Location: Membrane; Multi-pass membrane protein
  Function: Part of the gene cluster that mediates the biosynthesis of asperlin, a polyketide showing anti-inflammatory, antitumor and antibiotic activities (PubMed:30339758). The first step of the asperlin biosynthesis is the production of the intermediate 2,4,6-octatrienoic acid by the highly reducing polyketide synthase alnA with cleavage of the PKS product by the esterase alnB (PubMed:30339758). 2,4,6-octatrienoic acid is further converted to asperlin via several steps involving the remaining enzymes from the cluster (PubMed:30339758).
  Evidence for the pathway: experimental (PMID:30339758)
Member: Cytochrome P450 monooxygenase alnH, gene alnH, UniProt C8VJR0, EC 1.-.-.-
  Cofactors: heme
  Location: Membrane; Single-pass membrane protein
  Function: Cytochrome P450 monooxygenase; part of the gene cluster that mediates the biosynthesis of asperlin, a polyketide showing anti-inflammatory, antitumor and antibiotic activities (PubMed:30339758). The first step of the asperlin biosynthesis is the production of the intermediate 2,4,6-octatrienoic acid by the highly reducing polyketide synthase alnA with cleavage of the PKS product by the esterase alnB (PubMed:30339758). 2,4,6-octatrienoic acid is further converted to asperlin via several steps involving the remaining enzymes from the cluster (PubMed:30339758).
  Evidence for the pathway: experimental (PMID:30339758)
Member: Asperlin biosynthesis cluster protein I, gene alnI, UniProt C8VJQ9
  Function: Part of the gene cluster that mediates the biosynthesis of asperlin, a polyketide showing anti-inflammatory, antitumor and antibiotic activities (PubMed:30339758). The first step of the asperlin biosynthesis is the production of the intermediate 2,4,6-octatrienoic acid by the highly reducing polyketide synthase alnA with cleavage of the PKS product by the esterase alnB (PubMed:30339758). 2,4,6-octatrienoic acid is further converted to asperlin via several steps involving the remaining enzymes from the cluster (PubMed:30339758).
  Evidence for the pathway: experimental (PMID:30339758)

Pathway: Polyketide biosynthesis in Aspergillus nidulans (strain FGSC A4 / ATCC 38163 / CBS 112.46 / NRRL 194 / M139) (Emericella nidulans).
